Calzone2008_Rb (BioModels MODEL4132046015) (part 3 of 3)

Publication: PMID 18319725

252. re991 (transcriptional inhibition): E2F5 => ESR1
   Notes by CellDesigner PMID: 12789259 reaction: direct
253. re992 (transcriptional activation): E2F5 => FSHR
   Notes by CellDesigner PMID: 11883315
254. re993 (transcriptional inhibition): E2F5 => GMNN
   Notes by CellDesigner PMID: 14990995 reaction: direct
255. re994 (transcriptional inhibition): E2F5 => MYC
   Notes by CellDesigner PMID: 12150994 reaction: direct
256. re995 (transcriptional inhibition): E2F6 [nucleus] => BRCA1
   Notes by CellDesigner PMID: 12909625 reaction: direct
257. re996 (transcriptional inhibition): E2F6 [nucleus] => CBX5
   Notes by CellDesigner PMID: 12909625 reaction: direct
258. re997 (unknown transition): E2F6 [nucleus] => cyclin A2* [genes]
   PMID: 12771133
259. re998 (unknown transition): E2F6 [nucleus] => CCNB2
   Notes by CellDesigner PMID: 12771133 reaction: direct
260. re999 (unknown transition): E2F6 [nucleus] => CDC2 [genes]
   Notes by CellDesigner PMID: 12771133 reaction: direct
261. re1000 (translational inhibition): E2F6 [nucleus] => CDC6
   PMID: 15574595
262. re1001 (unknown transition): E2F6 [nucleus] => CDC25A
   Notes by CellDesigner PMID: 12004135 reaction: direct
263. re1002 (unknown transition): E2F6 [nucleus] => CHEK2 [genes]
   Notes by CellDesigner PMID: 12909625 reaction: direct
264. re1003 (transcriptional inhibition): E2F6 [nucleus] => CYC
   Notes by CellDesigner PMID: 10998368
265. re1004 (unknown transition): E2F6 [nucleus] => DDX11
   Notes by CellDesigner PMID: 12909625 reaction: direct
266. re1005 (unknown transition): E2F6 [nucleus] => E2F1 [genes]
   Notes by CellDesigner PMID: 12004135 reaction: direct
267. re1006 (unknown transition): E2F6 [nucleus] => EXOSC8
   Notes by CellDesigner PMID: 12909625 reaction: direct
268. re1007 (transcriptional inhibition): E2F6 [nucleus] => H19
   Notes by CellDesigner PMID: 15985428
269. re1008 (unknown transition): E2F6 [nucleus] => MCM3
   Notes by CellDesigner PMID: 12909625 reaction: direct
270. re1009 (unknown transition): E2F6 [nucleus] => MYC
   Notes by CellDesigner PMID: 12004135 reaction: direct
271. re1010 (transcriptional inhibition): E2F6 [nucleus] => p68*
   Notes by CellDesigner PMID: 15574595 reaction: direct
272. re1011 (transcriptional inhibition): E2F6 [nucleus] => PCNA [genes]
   Notes by CellDesigner PMID: 15574595 reaction: direct
273. re1012 (unknown transition): E2F6 [nucleus] => RAD51AP1
   Notes by CellDesigner PMID: 12909625 reaction: direct
274. re1013 (transcriptional inhibition): E2F6 [nucleus] => RBBP4
   Notes by CellDesigner PMID: 12909625 reaction: direct
275. re1014 (transcriptional inhibition): E2F6 [nucleus] => RBBP8
   Notes by CellDesigner PMID: 12909625 reaction: direct
276. re1015 (transcriptional inhibition): E2F6 [nucleus] => RRM1
   Notes by CellDesigner PMID: 15574595 reaction: direct
277. re1016 (transcriptional inhibition): E2F6 [nucleus] => RRM2
   Notes by CellDesigner PMID: 15574595 reaction: direct
278. re1017 (transcriptional activation): E2F2_alone => BCL2
   Notes by CellDesigner PMID: 11559537
279. re1018 (transcriptional activation): E2F2_alone => BIRC5
   Notes by CellDesigner PMID: 15271987
280. re1019 (transcriptional activation): E2F2_alone => cyclin A2* [genes]
   PMID: 15510213
281. re1020 (transcriptional activation): E2F2_alone => cyclin B1* [genes]
   PMID: 15510213
282. re1021 (transcriptional activation): E2F2_alone => CCND3
   Notes by CellDesigner PMID: 12611887
283. re1022 (transcriptional activation): E2F2_alone => Cyclin E*
   PMID: 8618861
284. re1023 (transcriptional activation): E2F2_alone => CDC2 [genes]
   Notes by CellDesigner PMID: 15510213 reaction: direct
285. re1024 (transcriptional activation): E2F2_alone => CDC6
   Notes by CellDesigner PMID: 10766737 reaction: direct
286. re1025 (transcriptional activation): E2F2_alone => CDKN2C
   Notes by CellDesigner PMID: 12077144
287. re1026 (transcriptional activation): E2F2_alone => CDT1
   Notes by CellDesigner PMID: 14990995 reaction: direct
288. re1027 (transcriptional activation): E2F2_alone => CNAP1
   Notes by CellDesigner PMID: 16144839
289. re1028 (unknown transition): E2F2_alone => DHFR
   Notes by CellDesigner PMID: 11564866 reaction: direct
290. re1029 (transcriptional activation): E2F2_alone => E2F1 [genes]
   Notes by CellDesigner PMID: 10766737 reaction: direct
291. re1030 (unknown transition): E2F2_alone => ECE1B
   Notes by CellDesigner PMID: 12566389 reaction: direct
292. re1031 (unknown transition): E2F2_alone => ECE1C
   Notes by CellDesigner PMID: 14597855 reaction: direct
293. re1032 (transcriptional activation): E2F2_alone => EED [genes]
   Notes by CellDesigner PMID: 14532106
294. re1033 (transcriptional activation): E2F2_alone => EZH2 [genes]
   Notes by CellDesigner PMID: 14532106
295. re1034 (unknown transition): E2F2_alone => GAB2
   Notes by CellDesigner PMID: 15574337 reaction: direct
296. re1035 (transcriptional activation): E2F2_alone => GMNN
   Notes by CellDesigner PMID: 14990995 reaction: direct
297. re1036 (transcriptional activation): E2F2_alone => MCM7
   Notes by CellDesigner PMID: 14990995 reaction: indirect intermediate: MYC
298. re1037 (transcriptional activation): E2F2_alone => MELK
   Notes by CellDesigner PMID: 16144839
299. re1038 (unknown transition): E2F2_alone => MYBL2
   Notes by CellDesigner PMID: 10766737 reaction: direct
300. re1039 (unknown transition): E2F2_alone => MYC
   Notes by CellDesigner PMID: 11564866 reaction: direct
301. re1040 (transcriptional activation): E2F2_alone => MYCN
   Notes by CellDesigner PMID: 12438307 reaction: direct
302. re1041 (transcriptional activation): E2F2_alone => NPAT
   Notes by CellDesigner PMID: 12665581
303. re1042 (transcriptional activation): E2F2_alone => p14ARF* [genes]
   Notes by CellDesigner PMID: 11883935
304. re1043 (transcriptional activation): E2F2_alone => PCNA [genes]
   Notes by CellDesigner PMID: 15510213 reaction: direct
305. re1044 (transcriptional activation): E2F2_alone => PPP1R13B
   Notes by CellDesigner PMID: 15731768
306. re1045 (transcriptional activation): E2F1_alone => RBL1
   possible catalyst: E2F1_alone
   PMID: 10766737 PMID: 16135806
307. re1046 (transcriptional activation): E2F3_alone => ATM [genes]
   Notes by CellDesigner PMID: 12527885
308. re1047 (transcriptional activation): E2F3_alone => BIRC5
   Notes by CellDesigner PMID: 15271987 reaction: direct
309. re1048 (unknown transition): E2F3_alone => BUB1
   Notes by CellDesigner PMID: 15574595 reaction: direct
310. re1049 (transcriptional activation): E2F3_alone => cyclin A2* [genes]
   PMID: 15510213 PMID: 10733529
311. re1050 (transcriptional activation): E2F3_alone => cyclin B1* [genes]
   PMID: 15510213
312. re1051 (unknown transition): E2F3_alone => CCNB2
   Notes by CellDesigner PMID: 15574595 reaction: direct
313. re1052 (transcriptional activation): E2F3_alone => CCND3
   Notes by CellDesigner CCND3 induced by E2F3a PMID: 12611887
314. re1053 (transcriptional activation): E2F3_alone => Cyclin E*
   PMID: 8618861 PMID: 10733529
315. re1054 (unknown transition): E2F3_alone => CCNE1
   Notes by CellDesigner PMID: 15014447 reaction: direct
316. re1055 (transcriptional activation): E2F3_alone => CDC2 [genes]
   Notes by CellDesigner PMID: 10733529 PMID: 15510213 reaction: direct
317. re1056 (transcriptional activation): E2F3_alone => CDC6
   Notes by CellDesigner PMID: 10733529 PMID: 10766737 reaction: direct
318. re1057 (unknown transition): E2F3_alone => CDC20 [genes]
   Notes by CellDesigner PMID: 15574595 reaction: direct
319. re1058 (transcriptional inhibition): E2F3_alone => CDC25A
   Notes by CellDesigner PMID: 15210709 reaction: direct
320. re1059 (transcriptional activation): E2F3_alone => p21Cip* [genes]
   PMID: 10030670
321. re1060 (transcriptional activation): E2F3_alone => CDT1
   Notes by CellDesigner PMID: 14990995
322. re1061 (transcriptional activation): E2F3_alone => CNAP1
   Notes by CellDesigner PMID: 16144839
323. re1062 (transcriptional activation): E2F3_alone => DHFR
   Notes by CellDesigner PMID: 10733529 PMID: 15014447 reaction: direct
324. re1063 (transcriptional activation): E2F3_alone => E2F1 [genes]
   Notes by CellDesigner PMID: 10766737 PMID: 14576826 reaction: direct
325. re1064 (transcriptional activation): E2F3_alone => EED [genes]
   Notes by CellDesigner PMID: 14532106 reaction: direct
326. re1065 (transcriptional activation): E2F3_alone => EZH2 [genes]
   Notes by CellDesigner PMID: 14532106 reaction: direct
327. re1066 (unknown transition): E2F3_alone => GAB2
   Notes by CellDesigner PMID: 15574337 reaction: direct
328. re1067 (transcriptional activation): E2F3_alone => GMNN
   Notes by CellDesigner PMID: 14990995
329. re1068 (unknown transition): E2F3_alone => KPNA2
   Notes by CellDesigner PMID: 15574595 reaction: direct
330. re1069 (unknown transition): E2F3_alone => MCM6
   Notes by CellDesigner PMID: 11799067 reaction: direct
331. re1070 (transcriptional activation): E2F3_alone => MCM7
   Notes by CellDesigner PMID: 14990995 reaction: indirect intermediate: MYC
332. re1071 (transcriptional activation): E2F3_alone => MELK
   Notes by CellDesigner PMID: 16144839
333. re1072 (transcriptional activation): E2F3_alone => MYBL2
   Notes by CellDesigner PMID: 8760872 reaction: direct PMID: 10766737PMID: 10733529
334. re1074 (unknown transition): E2F3_alone => MYC
   Notes by CellDesigner PMID: 11564866 reaction: direct
335. re1075 (transcriptional activation): E2F3_alone => MYCN
   Notes by CellDesigner PMID: 12438307 reaction: direct
336. re1076 (transcriptional activation): E2F3_alone => NPAT
   Notes by CellDesigner PMID: 12665581
337. re1077 (transcriptional activation): E2F3_alone => p14ARF* [genes]
   Notes by CellDesigner p14 ARF repressed by E2F3b PMID: 15177020 PMID: 15175242 reaction: direct
338. re1079 (transcriptional activation): E2F3_alone => PCNA [genes]
   Notes by CellDesigner PMID: 15510213 reaction: direct
339. re1080 (transcriptional activation): E2F3_alone => p68*
   Notes by CellDesigner PMID: 12748276 PMID: 15574595 reaction: direct
340. re1081 (unknown transition): E2F3_alone => p180*
   Notes by CellDesigner PMID: 15014447 reaction: direct
341. re1082 (transcriptional activation): E2F3_alone => PPARG
   Notes by CellDesigner PMID: 12110166
342. re1083 (transcriptional activation): E2F3_alone => PPP1R13B
   Notes by CellDesigner PMID: 15731768
343. re1084 (unknown transition): E2F3_alone => RBL1
   PMID: 10766737
344. re1085 (unknown transition): E2F3_alone => RRM1
   Notes by CellDesigner PMID: 15014447 reaction: direct
345. re1086 (transcriptional activation): E2F3_alone => RRM2
   Notes by CellDesigner PMID: 10733529 PMID: 15014447 reaction: direct
346. re1087 (unknown transition): E2F4 [nucleus] => ACR
   Notes by CellDesigner PMID: 15782160 reaction: direct
347. re1088 (transcriptional inhibition): E2F4 [nucleus] => ATM [genes]
   Notes by CellDesigner PMID: 16135806 reaction: direct
348. re1089 (unknown transition): E2F4 [nucleus] => AURKB
   Notes by CellDesigner PMID: 15033491 reaction: direct
349. re1090 (unknown transition): E2F4 [nucleus] => BARD1
   Notes by CellDesigner PMID: 11799067 reaction: direct
350. re1091 (transcriptional activation): E2F4 [nucleus] => BCL2
   Notes by CellDesigner PMID: 11559537
351. re1092 (transcriptional inhibition): E2F4 [nucleus] => BIRC5
   Notes by CellDesigner PMID: 15271987 reaction: direct
352. re1093 (unknown transition): E2F4 [nucleus] => BRCA1
   Notes by CellDesigner PMID: 12909625 reaction: direct
353. re1094 (unknown transition): E2F4 [nucleus] => BTRC
   Notes by CellDesigner PMID: 15782160 reaction: direct
354. re1095 (unknown transition): E2F4 [nucleus] => BUB1
   Notes by CellDesigner PMID: 15574595 reaction: direct
355. re1096 (unknown transition): E2F4 [nucleus] => CBX5
   Notes by CellDesigner PMID: 12909625 reaction: direct
356. re1097 (transcriptional inhibition): E2F4 [nucleus] => cyclin A2* [genes]
   PMID: 15510213 PMID: 10766737
357. re1098 (transcriptional inhibition): E2F4 [nucleus] => cyclin B1* [genes]
   PMID: 15510213
358. re1099 (unknown transition): E2F4 [nucleus] => CCNB2
   Notes by CellDesigner PMID: 15574595 reaction: direct
359. re1100 (transcriptional inhibition): E2F4 [nucleus] => CDC2 [genes]
   Notes by CellDesigner PMID: 15510213 PMID: 16135806 reaction: direct
360. re1101 (transcriptional inhibition): E2F4 [nucleus] => CDC6
   Notes by CellDesigner PMID: 10766737 reaction: direct
361. re1102 (unknown transition): E2F4 [nucleus] => CDC20 [genes]
   Notes by CellDesigner PMID: 15574595 reaction: direct
362. re1103 (unknown transition): E2F4 [nucleus] => CDC25A
   Notes by CellDesigner PMID: 11799067 reaction: direct
363. re1104 (unknown transition): E2F4 [nucleus] => CDKN2C
   Notes by CellDesigner PMID: 12077144 reaction: direct
364. re1105 (transcriptional activation): E2F4 [nucleus] => CDT1
   Notes by CellDesigner PMID: 16144839PMID: 14990995
365. re1106 (unknown transition): E2F4 [nucleus] => CHEK1 [genes]
   Notes by CellDesigner PMID: 11799067 reaction: direct
366. re1107 (unknown transition): E2F4 [nucleus] => CHEK2 [genes]
   Notes by CellDesigner PMID: 12909625 reaction: direct
367. re1108 (transcriptional inhibition): E2F4 [nucleus] => CLSPN
   Notes by CellDesigner PMID: 16135806 reaction: direct
368. re1109 (transcriptional inhibition): E2F4 [nucleus] => CSTF1
   Notes by CellDesigner PMID: 16135806 reaction: direct
369. re1110 (unknown transition): E2F4 [nucleus] => CSTF3
   Notes by CellDesigner PMID: 15782160 reaction: direct
370. re1111 (unknown transition): E2F4 [nucleus] => DDX11
   Notes by CellDesigner PMID: 12909625 reaction: direct
371. re1112 (unknown transition): E2F4 [nucleus] => DHFR
   Notes by CellDesigner PMID: 11564866 reaction: direct
372. re1113 (transcriptional inhibition): E2F4 [nucleus] => DIRAS3
   Notes by CellDesigner PMID: 16158053 reaction: direct
373. re1114 (unknown transition): E2F4 [nucleus] => DRF1
   Notes by CellDesigner PMID: 15782160 reaction: direct
374. re1115 (unknown transition): E2F4 [nucleus] => E2F1 [genes]
   Notes by CellDesigner PMID: 10766737 PMID: 14576826 reaction: direct
375. re1116 (unknown transition): E2F4 [nucleus] => E2F7 [genes]
   Notes by CellDesigner PMID: 14633988 reaction: direct
376. re1117 (transcriptional inhibition): E2F4 [nucleus] => EED [genes]
   Notes by CellDesigner PMID: 14532106 reaction: direct
377. re1118 (transcriptional inhibition): E2F4 [nucleus] => ESR1
   Notes by CellDesigner PMID: 12789259 reaction: direct
378. re1119 (transcriptional inhibition): E2F4 [nucleus] => CDT1
   Notes by CellDesigner PMID: 16144839PMID: 14990995
379. re1120 (unknown transition): E2F4 [nucleus] => EXOSC8
   Notes by CellDesigner PMID: 12909625 reaction: direct
380. re1121 (transcriptional inhibition): E2F4 [nucleus] => EZH2 [genes]
   Notes by CellDesigner PMID: 14532106 reaction: directPMID: 15574337
381. re1122 (transcriptional inhibition): E2F4 [nucleus] => FBXO5
   Notes by CellDesigner PMID: 16135806 reaction: direct
382. re1123 (transcriptional inhibition): E2F4 [nucleus] => FGFR1
   Notes by CellDesigner PMID: 15580623 reaction: direct
383. re1124 (transcriptional activation): E2F4 [nucleus] => GMNN
   Notes by CellDesigner PMID: 14990995 reaction: direct
384. re1125 (unknown transition): E2F4 [nucleus] => HOXA3
   Notes by CellDesigner PMID: 15782160 reaction: direct
385. re1126 (unknown transition): E2F4 [nucleus] => JPH2
   Notes by CellDesigner PMID: 15782160 reaction: direct
386. re1127 (transcriptional inhibition): E2F4 [nucleus] => KNTC2
   Notes by CellDesigner PMID: 16135806 reaction: direct
387. re1128 (unknown transition): E2F4 [nucleus] => KPNA2
   Notes by CellDesigner PMID: 15574595 reaction: direct
388. re1129 (unknown transition): E2F4 [nucleus] => MAD2L1
   Notes by CellDesigner PMID: 11799067 reaction: direct
389. re1130 (unknown transition): E2F4 [nucleus] => MCM3
   Notes by CellDesigner PMID: 12909625 reaction: direct
390. re1131 (unknown transition): E2F4 [nucleus] => MCM5
   Notes by CellDesigner PMID: 11799067 reaction: direct
391. re1132 (unknown transition): E2F4 [nucleus] => MCM6
   Notes by CellDesigner PMID: 11799067 reaction: direct
392. re1133 (transcriptional activation): E2F4 [nucleus] => MCM7
   Notes by CellDesigner PMID: 14990995 reaction: indirect intermediate: MYC
393. re1134 (transcriptional inhibition): E2F4 [nucleus] => MCM10
   Notes by CellDesigner PMID: 15195143 reaction: direct
394. re1135 (unknown transition): E2F4 [nucleus] => METAP2
   Notes by CellDesigner PMID: 15782160 reaction: direct
395. re1136 (unknown transition): E2F4 [nucleus] => MLH1
   Notes by CellDesigner PMID: 11799067 reaction: direct
396. re1137 (unknown transition): E2F4 [nucleus] => MRPL27
   Notes by CellDesigner PMID: 16135806 reaction: direct
397. re1138 (unknown transition): E2F4 [nucleus] => MSH2
   Notes by CellDesigner PMID: 11799067 reaction: direct
398. re1139 (transcriptional inhibition): E2F4 [nucleus] => MTHFD1
   Notes by CellDesigner PMID: 16135806 reaction: direct
399. re1140 (transcriptional inhibition): E2F4 [nucleus] => MYBL2
   Notes by CellDesigner PMID: 10766737 PMID: 8760872 reaction: direct
400. re1141 (transcriptional inhibition): E2F4 [nucleus] => MYC
   Notes by CellDesigner PMID: 11564866 PMID: 12150994 reaction: direct
401. re1142 (unknown transition): E2F4 [nucleus] => MYCN
   Notes by CellDesigner PMID: 12438307 reaction: direct
402. re1143 (transcriptional inhibition): E2F4 [nucleus] => NEK2
   Notes by CellDesigner PMID: 16135806 reaction: direct
403. re1144 (translational inhibition): E2F4 [nucleus] => NPAT
   PMID: 12665581
404. re1145 (unknown transition): E2F4 [nucleus] => p14ARF* [genes]
   Notes by CellDesigner PMID: 12766778 reaction: direct
405. re1146 (unknown transition): E2F4 [nucleus] => PBK
   Notes by CellDesigner PMID: 15782160 reaction: direct
406. re1147 (transcriptional inhibition): E2F4 [nucleus] => PCNA [genes]
   Notes by CellDesigner PMID: 15510213 reaction: direct
407. re1148 (transcriptional inhibition): E2F4 [nucleus] => PFKFB*
   Notes by CellDesigner PMID: 12139485 reaction: direct
408. re1149 (transcriptional inhibition): E2F4 [nucleus] => PLK1
   Notes by CellDesigner PMID: 15105433 reaction: directPMID: 15510213
409. re1150 (transcriptional inhibition): E2F4 [nucleus] => p68*
   Notes by CellDesigner PMID: 15574595 reaction: direct
410. re1151 (transcriptional inhibition): E2F4 [nucleus] => POLA
   Notes by CellDesigner PMID: 16135806 reaction: directPMID: 15574595
411. re1152 (transcriptional inhibition): E2F4 [nucleus] => PPARG
   Notes by CellDesigner PMID: 15711575 PMID: 12110166 reaction: direct
412. re1153 (unknown transition): E2F4 [nucleus] => PRKDC
   Notes by CellDesigner PMID: 16135806 reaction: direct
413. re1154 (unknown transition): E2F4 [nucleus] => PSMA4
   Notes by CellDesigner PMID: 15782160 reaction: direct
414. re1155 (unknown transition): E2F4 [nucleus] => RAD51AP1
   Notes by CellDesigner PMID: 12909625 reaction: direct
415. re1156 (unknown transition): E2F4 [nucleus] => RAD54L
   Notes by CellDesigner PMID: 15782160 reaction: direct
416. re1157 (unknown transition): E2F4 [nucleus] => RBBP4
   Notes by CellDesigner PMID: 12909625 reaction: direct
417. re1158 (unknown transition): E2F4 [nucleus] => RBBP8
   Notes by CellDesigner PMID: 12909625 reaction: direct
418. re1159 (translational inhibition): E2F4 [nucleus] => RBL1
   PMID: 10766737 PMID: 16135806
419. re1160 (unknown transition): E2F4 [nucleus] => RFC5
   Notes by CellDesigner PMID: 16135806 reaction: direct
420. re1161 (translational inhibition): E2F4 [nucleus] => RQCD1
   PMID: 16135806
421. re1162 (transcriptional inhibition): E2F4 [nucleus] => RRM1
   Notes by CellDesigner PMID: 15574595 reaction: direct
422. re1163 (transcriptional inhibition): E2F4 [nucleus] => RRM2
   Notes by CellDesigner PMID: 14688249 reaction: direct
423. re1164 (unknown transition): E2F4 [nucleus] => SIP*
   Notes by CellDesigner PMID: 16135806 reaction: direct
424. re1165 (transcriptional inhibition): E2F8 [nucleus] (s38) => cyclin A2* [genes]
   PMID: 16179649
425. re1166 (transcriptional inhibition): E2F8 [nucleus] (s38) => cyclin B1* [genes]
   PMID: 16179649
426. re1167 (transcriptional inhibition): E2F8 [nucleus] (s38) => CCNE1
   Notes by CellDesigner PMID: 16179649
427. re1168 (transcriptional inhibition): E2F8 [nucleus] (s38) => CDC6
   Notes by CellDesigner PMID: 16179649
428. re1169 (transcriptional inhibition): E2F8 [nucleus] (s38) => E2F1 [genes]
   Notes by CellDesigner PMID: 16179649
429. re1170 (unknown transition): E2F7 [nucleus] => E2F8 [genes]
   Notes by CellDesigner PMID: 16179649 reaction: direct
430. re1171 (unknown transition): E2F1 [nucleus] => E2F Family
431. re1172 (unknown transition): E2F Family => E2F1_alone
432. re1173 (unknown transition): E2F Family => E2F2_alone
433. re1174 (unknown transition): E2F Family => E2F3_alone
434. re1175 (transcriptional activation): E2F1_alone => TP53
   PMID: 12625370
435. re1177 (transcriptional activation): E2F1_alone => SNRPE
   PMID: 15897325
436. re1178 (transcriptional activation): E2F1_alone => TK1
   PMID: 12766778
437. re1179 (transcriptional activation): E2F1_alone => FOXO1
   PMID: 17482685
438. re1181 (transcriptional activation): E2F1_alone => MCM8
   PMID: 16325355
439. re1182 (transcriptional activation): E2F3_alone => miR-17-92 
   PMID: 17135268
440. re1186 (transcriptional activation): E2F1_alone => PAC1
   PMID: 17471234
441. re1187 (transcriptional activation): E2F1_alone => SKP2
   PMID: 16331253
442. re1188 (transcriptional activation): E2F1_alone => TERT
   PMID: 12368233
443. re1189 (transcriptional activation): E2F1_alone => TP73
   PMID: 11937641 PMID: 15210709
444. re1190 (transcriptional activation): E2F1_alone => UDG1A
   PMID: 15590326
445. re1191 (transcriptional activation): E2F1_alone => uPA
446. re1192 (transcriptional activation): E2F1_alone => NRP1
   PMID: 17178835
447. re1194 (transcriptional activation): E2F2_alone => ECE1
448. re1195 (transcriptional activation): E2F3_alone => POLA
   PMID: 12748276 PMID: 15574595
449. re1196 (transcriptional activation): E2F1_alone => p27Kip*
   PMID: 15713665
450. re1198 (transcriptional activation): E2F1_alone => RRM2
   PMID: 10733529 PMID: 14688249 PMID: 15574595
451. re1199 (transcriptional activation): E2F1_alone => FOXO3a
   PMID: 17482685
452. re1200 (transcriptional activation): E2F2_alone => MCM8
   PMID: 16325355
453. re1201 (transcriptional activation): E2F3_alone => MCM8
   PMID: 16325355
454. re1202 (transcriptional activation): E2F4 [nucleus] => MCM8
   PMID: 16325355
455. re1203 (transcriptional activation): E2F1_alone => SIVA
   PMID: 15105421
456. re1204 (transcriptional activation): E2F4 [nucleus] => SLC3A2
457. re1205 (transcriptional activation): E2F4 [nucleus] => SLC25A14
   Notes by CellDesigner PMID: 16135806 reaction: direct
458. re1207 (transcriptional activation): E2F4 [nucleus] => SOAT2
   Notes by CellDesigner PMID: 15782160 reaction: direct
459. re1208 (transcriptional activation): E2F4 [nucleus] => SPAG7
   Notes by CellDesigner PMID: 12909625 reaction: direct
460. re1209 (transcriptional inhibition): E2F1_alone => SNX19
   PMID: 11564866
461. re1210 (transcriptional activation): E2F6 [nucleus] => SPAG7
   Notes by CellDesigner PMID: 12909625 reaction: direct
462. re1211 (transcriptional activation): E2F4 [nucleus] => SRPR
   Notes by CellDesigner PMID: 16135806 reaction: direct
463. re1212 (transcriptional activation): E2F1_alone => SSR4
   PMID: 15897325
464. re1213 (transcriptional activation): E2F1_alone => SUZ12
   PMID: 11564866
465. re1214 (transcriptional activation): E2F1_alone => STMN1
   PMID: 12446714
466. re1215 (transcriptional inhibition): E2F4 [nucleus] => STMN1
   Notes by CellDesigner PMID: 12446714 reaction: direct
467. re1216 (transcriptional activation): E2F1_alone => THEM2
   PMID: 15897325
468. re1217 (transcriptional activation): E2F1_alone => TP53INP1
   PMID: 15706352
469. re1218 (transcriptional activation): E2F2_alone => TP53BP2
   Notes by CellDesigner PMID: 15731768
470. re1219 (transcriptional activation): E2F1_alone => TP53BP2
   PMID: 15706352 PMID: 15731768
471. re1220 (transcriptional activation): E2F3_alone => TP53BP2
   Notes by CellDesigner PMID: 15731768
472. re1221 (transcriptional inhibition): E2F4 [nucleus] => TOPBP1 [genes]
   Notes by CellDesigner PMID: 15195143 reaction: direct
473. re1222 (transcriptional activation): E2F1_alone => TOPBP1 [genes]
   PMID: 15195143
474. re1223 (transcriptional activation): E2F1_alone => TOP2A
   PMID: 12838312
475. re1224 (transcriptional activation): E2F4 [nucleus] => TOP2A
   Notes by CellDesigner PMID: 11799067 reaction: direct
476. re1225 (transcriptional activation): E2F1_alone => UBB
   PMID: 15897325
477. re1226 (transcriptional activation): E2F1_alone => UHRF1
   PMID: 12838312 PMID: 15361834
478. re1227 (transcriptional activation): E2F6 [nucleus] => TUBA3
   PMID: 15936277
479. re1228 (transcriptional activation): E2F4 [nucleus] => TRIM55
   Notes by CellDesigner PMID: 15782160 reaction: direct
480. re1229 (transcriptional inhibition): E2F4 [nucleus] => TYMS
   Notes by CellDesigner PMID: 15574595 reaction: direct
481. re1230 (transcriptional inhibition): E2F6 [nucleus] => TYMS
   Notes by CellDesigner PMID: 15574595 reaction: direct
482. re1231 (transcriptional activation): E2F3_alone => TYMS
   Notes by CellDesigner PMID: 10733529 PMID: 15574595 reaction: direct
483. re1232 (transcriptional activation): E2F1_alone => WWOX
   PMID: 15044096
484. re1233 (transcriptional activation): E2F4 [nucleus] => ZNF83
485. re1234 (transcriptional activation): E2F6 [nucleus] => ZNF83
   Notes by CellDesigner PMID: 12909625 reaction: direct
486. re1235 (transcriptional activation): E2F4 [nucleus] => ZNF451
   Notes by CellDesigner PMID: 12909625 reaction: direct
487. re1236 (transcriptional activation): E2F6 [nucleus] => ZNF451
   Notes by CellDesigner PMID: 12909625 reaction: direct
488. re1237 (transcriptional activation): E2F1_alone => ZNF451
   PMID: 12909625
489. re1238 (transcriptional activation): E2F6 [nucleus] => WDR36
   Notes by CellDesigner PMID: 12909625 reaction: direct
490. re1239 (transcriptional activation): E2F3_alone => UXT
   Notes by CellDesigner PMID: 12909625 reaction: direct
491. re1240 (transcriptional activation): E2F1_alone => UXT
   PMID: 12909625
492. re1241 (transcriptional activation): E2F2_alone => UXT
   Notes by CellDesigner PMID: 12909625 reaction: direct
493. re1242 (transcriptional activation): E2F4 [nucleus] => UXT
   Notes by CellDesigner PMID: 12909625 reaction: direct
494. re1243 (transcriptional inhibition): E2F6 [nucleus] => UXT
   Notes by CellDesigner PMID: 12909625 reaction: direct
495. re1244 (transcriptional activation): E2F6 [nucleus] => BRD7
   PMID: 16792505
496. re1245 (transcriptional activation): E2F1_alone => BMI1
   PMID: 16582100
497. re1246 (transcriptional activation): E2F1_alone => CDCA4
   PMID: 16984923
498. re1247 (transcriptional activation): E2F2_alone => CDCA4
   PMID: 16984923
499. re1248 (transcriptional activation): E2F3_alone => CDCA4
   PMID: 16984923
500. re1249 (transcriptional activation): E2F4 [nucleus] => CDCA4
   PMID: 16984923
501. re1250 (transcriptional activation): E2F4 [nucleus] => CDCA7
   PMID: 16580749
502. re1251 (transcriptional activation): E2F3_alone => CDCA7
   PMID: 16580749
503. re1252 (transcriptional activation): E2F1_alone => CDCA7
   PMID: 16580749
504. re1253 (transcriptional activation): E2F2_alone => CDCA7
   PMID: 16580749
505. re1254 (transcriptional activation): E2F1_alone => PURALPHA
   PMID: 16741925
506. re1255 (transcriptional activation): E2F2_alone => TERT
   PMID: 12368233
507. re1256 (transcriptional activation): E2F3_alone => TERT
   PMID: 12368233
508. re1257 (transcriptional activation): E2F4 [nucleus] => TERT
   PMID: 12368233
509. re1258 (transcriptional activation): E2F5 => TERT
   PMID: 12368233
510. re1259 (transcriptional inhibition): E2F4 [nucleus] => UDG1A
511. re1260 (transcriptional inhibition): E2F4 [nucleus] => TK1
   PMID: 15574595
512. re1261 (transcriptional activation): E2F4 [nucleus] => E2F8 [genes]
   PMID: 16179649
513. re1262 (transcriptional activation): E2F1_alone => POLA
   PMID: 15014447
514. re1263 (transcriptional activation): E2F3_alone => ASK
   PMID: 16512785
515. re1264 (transcriptional activation): E2F1_alone => E2F8 [genes]
   PMID: 16179649
516. re1266 (transcriptional inhibition): E2F3_alone => TP73
517. re1267 (transcriptional inhibition): E2F4 [nucleus] => TP73
518. re1268 (transcriptional activation): E2F1_alone => SIP*
   PMID: 16135806
519. re1269 (transcriptional inhibition): E2F6 [nucleus] => TK1
   PMID: 15574595
520. re1270 (transcriptional activation): E2F3_alone => TK1
   PMID: 10733529 PMID: 15014447
521. re1271 (transcriptional inhibition): E2F6 [nucleus] => POLA
   PMID: 15574595
522. re1272: p21Cip* [nucleus] => p21Cip* (phosphorylated) [nucleus] (s655)
   catalyst: cyclin A2*/CDK2 [nucleus] (s719)
   PMID: 15798220
523. re1273 (heterodimer association): p107* [nucleus] + cyclin A2*/CDK2 [nucleus] (s719) => cyclin A2*/CDK2/p107
   p107 binds to and inhibits cyclinA-CDK2, independantly of its phosphorylation state. PMID: 15456871 PMID: 12006580 PMID: 11237530
524. re1274 (heterodimer association): p130* (phosphorylated) [nucleus] + cyclin A2*/CDK2 [nucleus] (s719) => cyclin A2*/CDK2/p130
   p130 binds to and inhibits cyclinA-CDK2, independantly of its phosphorylation state. PMID: 15456871 PMID: 12006580 PMID: 11237530
525. re1275 (heterodimer association): cyclin E1*/CDK2 [nucleus] (s723) + p107* [nucleus] => cyclin E1*/CDK2/p107
   p130 binds to and inhibits cyclinE-CDK2, independantly of its phosphorylation state. PMID: 15456871 PMID: 12006580 PMID: 11237530
526. re1276 (heterodimer association): p130* (phosphorylated) [nucleus] + cyclin E1*/CDK2 [nucleus] (s723) => cyclin E1*/CDK2/p130
   p130 binds to and inhibits cyclinE-CDK2, independantly of its phosphorylation state. PMID: 15456871 PMID: 12006580 PMID: 11237530
527. re1278 (unknown catalysis): E2F cofactors => E2F3_alone
528. re1279 (unknown catalysis): E2F cofactors => E2F1_alone
529. re1280 (unknown catalysis): E2F cofactors => E2F2_alone
530. re1281 (unknown catalysis): E2F4 cofactors => E2F4 [nucleus]
531. re1282 (unknown catalysis): E2F6 cofactors => E2F6 [nucleus]
532. re1283 (unknown catalysis): E2F5 cofactors => E2F5
533. re1284 (unknown catalysis): E2F7 cofactors => E2F7 [nucleus]
534. re1285 (unknown catalysis): E2F8 cofactors => E2F8 [nucleus] (s38)